Class: enzyme

Members:
cathepsin B: CTSB (cathepsin B)
cathepsin C: CTSC (cathepsin C)
cathepsin F: CTSF (cathepsin F)
cathepsin H: CTSH (cathepsin H)
cathepsin K: CTSK (cathepsin K)
cathepsin L: CTSL (cathepsin L)
cathepsin V: CTSV (cathepsin V)
cathepsin S: CTSS (cathepsin S)
cathepsin Z: CTSZ (cathepsin Z)

Target family: C1: Papain